Reaction: L-threonyl-[rhodopsin] + ATP = O-phospho-L-threonyl-[rhodopsin] + ADP
Not balanced or not checked.
Compounds:
- L-threonyl-[rhodopsin] (MNXM1090923; rheaG:14596)
- ATP (MNXM3; chebi:30616), C10H12N5O13P3, charge -4, SMILES NC1=NC=NC2=C1N=CN2[C@@H]1O[C@H](COP(=O)([O-])OP(=O)([O-])OP(=O)([O-])[O-])[C@@H](O)[C@H]1O
- O-phospho-L-threonyl-[rhodopsin] (MNXM1090924; rheaG:14597)
- ADP (MNXM40333; chebi:456216), C10H12N5O10P2, charge -3, SMILES NC1=NC=NC2=C1N=CN2[C@@H]1O[C@H](COP(=O)([O-])OP(=O)([O-])[O-])[C@@H](O)[C@H]1O

The same reaction in each source database:
- Rhea: L-threonyl-[rhodopsin] + ATP = O-phospho-L-threonyl-[rhodopsin] + ADP + H(+)

Names: rhodopsin kinase
EC numbers: 2.7.11.14 (rhodopsin kinase)
Source identifiers: Rhea 56552
MetaNetX MNXR170745
